FOXJ1: innate immunity interactions
Curated in InnateDB. Organism: Homo sapiens.

- FOXJ1 interacts with NMRAL1 (physical association). two hybrid, PMID 21988832
- FOXJ1 interacts with OIP5 (physical association). two hybrid, PMID 21988832
- FOXJ1 interacts with RPUSD1 (physical association). two hybrid, PMID 21988832
- FOXJ1 interacts with SLC37A3 (physical association). two hybrid, PMID 21988832
- FOXJ1 interacts with THRA (physical association). two hybrid, PMID 21988832
- FOXJ1 interacts with TRMT6 (physical association). two hybrid, PMID 21988832
- FOXJ1 interacts with TWF2 (physical association). two hybrid, PMID 21988832